PC and PE biosynthesis via two branches of the Kennedy pathway
Genetic diseases of the Kennedy pathways for membrane synthesis. Mahtab Tavasoli, et al. J Biol Chem. 2020 Dec 18;295(51):17877-17886. PMC7762932, F1

PC and PE biosynthesis via two branches of the Kennedy pathway. The CDP-choline branch for PC synthesis (green) and CDP-ethanolamine branch for PE synthesis (purple). The standardized human names for each protein (Roman type) and gene (italic type) are indicated. Mutations in four genes (red type) have been demonstrated to cause inherited genetic diseases in humans. PC, phosphatidylcholine; PE, phosphatidylethanolamine; DAG, diacylglycerol.

Text mining of the figure suggests these Homo sapiens genes: ETNK2, TNK1, CHKB, CKB, CHKA, ECT, NHS, PC, CEPT1
